Organism: Homo sapiens
Category: Drug Action

Compounds and other labels in the diagram
Nitric oxide

Pathway: Nitric Oxide Drug Metabolism Action Pathway (PW144560)